Regulon: ykkC-yxkD regulon
Species: Gloeobacter violaceus PCC 7421
Database: RegPrecise 3
Biological process: Multidrug resistance
Regulator family: RF00442
Regulog: ykkC-yxkD - Cyanobacteria
Regulator type: RNA regulatory element
Size: 3 genes in 1 operons
Method: comparative genomics reconstruction; positions are relative to the first gene's start codon

Regulated operons:
- amt1-amt2-ucaA. Element: AAAAACTGGCTTCTA... at -177 (score 76.8). Genes: amt1 (gll0960): Urea carboxylase-related aminomethyltransferase (EC 2.1.2.10); amt2 (gll0959): Urea carboxylase-related aminomethyltransferase (EC 2.1.2.10); ucaA (gll0958): Urea carboxylase (EC 6.3.4.6).
